MNXR168919: reaction in the MetaNetX namespace

Reaction: NADH (MNXM10) + (6R)-2,2,6-trimethyl-1,4-cyclohexanedione (MNXM145391) + H(+) (MNXM1) = (4R)-hydroxy-(6R)-2,2,6-trimethylcyclohexanone (MNXM146692) + NAD(+) (MNXM8)
Mass and charge balanced.
EC numbers: 1.1.1.M48

The same reaction in each source database:
- MetaCyc RXN-19806: (4R,6R)-actinol + NAD+ <= levodione + NADH + H+
- Rhea 46676: (4R)-hydroxy-(6R)-2,2,6-trimethylcyclohexanone + NAD(+) = (6R)-2,2,6-trimethyl-1,4-cyclohexanedione + NADH + H(+)
- ModelSEED rxn41801: NAD + (4R,6R)-actinol = NADH + H+ + (6R)-2,2,6-trimethyl-1,4-cyclohexanedione
